Equation: 2-dehydro-3-deoxy-L-fuconate = (S)-lactaldehyde + pyruvate
Left side:
- 2-dehydro-3-deoxy-L-fuconate: CHEBI:37448; formula C6H9O5, charge -1; SMILES C[C@H](O)[C@@H](O)CC(=O)C(=O)[O-]
Right side:
- (S)-lactaldehyde: CHEBI:18041; formula C3H6O2, charge 0; SMILES C[C@H](O)C=O
- pyruvate: CHEBI:15361; formula C3H3O3, charge -1; SMILES CC(=O)C(=O)[O-]
Reaction SMILES (left to right): C[C@H](O)[C@@H](O)CC(=O)C(=O)[O-]>>[H]C(=O)[C@H](C)O.CC(=O)C(=O)[O-]
Status: approved, chemically balanced.

Literature: PMID:31914410

Enzyme classification: EC 4.1.2.64, 2-dehydro-3-deoxy-L-fuconate aldolase
Cross-references: KEGG R13181; MetaCyc RXN-23808
Rhea entry RHEA:76523.
